Organism: Mus musculus

Ligands in cell-cell communication lists:
2AG (made or released through Dagla): listed by CellChatDB v2; 2-AG signalling; non-protein signaling; PMID 20298715
2AG (made or released through Daglb): listed by CellChatDB v2; 2-AG signalling; non-protein signaling; PMID 20298715
Agt (Angiotensinogen): listed by NicheNet v1; predicted
Anandamide: listed by MEBOCOST; metabolite receptor
Apln (Apelin): listed by NicheNet v1; predicted
Ccl19 (C-C motif chemokine 19): listed by NicheNet v1; predicted
Ccl20 (C-C motif chemokine 20): listed by NicheNet v1; predicted
Ccl21a (C-C motif chemokine 21a): listed by NicheNet v1; predicted
Ccl25 (C-C motif chemokine 25): listed by NicheNet v1; predicted
Ccl28 (C-C motif chemokine 28): listed by NicheNet v1; predicted
Ccl5 (C-C motif chemokine 5): listed by NicheNet v1; predicted
Cort (Cortistatin): listed by NicheNet v1; predicted
Cxcl1 (Growth-regulated alpha protein): listed by NicheNet v1; predicted
Cxcl10 (C-X-C motif chemokine 10): listed by NicheNet v1; predicted
Cxcl11 (C-X-C motif chemokine 11): listed by NicheNet v1; predicted
Cxcl12 (Stromal cell-derived factor 1): listed by NicheNet v1; predicted
Cxcl13 (C-X-C motif chemokine 13): listed by NicheNet v1; predicted
Cxcl16 (C-X-C motif chemokine 16): listed by NicheNet v1; predicted
Cxcl2 (C-X-C motif chemokine 2): listed by NicheNet v1; predicted
Cxcl5 (C-X-C motif chemokine 5): listed by NicheNet v1; predicted
Cxcl9 (C-X-C motif chemokine 9): listed by NicheNet v1; predicted
Gal (Galanin peptides): listed by NicheNet v1; predicted
Gm13306: listed by NicheNet v1; predicted
Hc: listed by NicheNet v1; predicted
Insl5 (Insulin-like peptide INSL5): listed by NicheNet v1; predicted
Lgals3 (Galectin-3): listed by NicheNet v1; predicted
MG(0:0/20:4(5Z,8Z,11Z,14Z)/0:0): listed by MEBOCOST; metabolite receptor
Npy (Pro-neuropeptide Y): listed by NicheNet v1; predicted
Pdyn (Proenkephalin-B): listed by NicheNet v1; predicted
Penk (Proenkephalin-A): listed by NicheNet v1; predicted
Pf4 (Platelet factor 4): listed by NicheNet v1; predicted
Pmch (Pro-MCH): listed by NicheNet v1; predicted
Pnoc (Prepronociceptin): listed by NicheNet v1; predicted
Pomc (Pro-opiomelanocortin): listed by NicheNet v1; predicted
Ppbp: listed by NicheNet v1; predicted
Ppy (Pancreatic polypeptide prohormone): listed by NicheNet v1; predicted
Pyy (Peptide YY): listed by NicheNet v1; predicted
Rln3 (Relaxin-3): listed by NicheNet v1; predicted
Saa1 (Serum amyloid A-1 protein): listed by NicheNet v1; predicted
Sst (Somatostatin): listed by NicheNet v1; predicted

Receptor: Gpr55
Protein name: G protein-coupled receptor 55